ferric chloride
Danio rerio, Comparative Toxicogenomics Database, MeSH C024555

Interactions in context:
- F7 results in increased susceptibility to ferric chloride (PMID 12547218)
- F7I results in decreased susceptibility to ferric chloride (PMID 12547218)
